(S)-Methylmalonate semialdehyde (cpd19044) in ModelSEED biochemistry

formula C4H5O3, charge -1, mass 102.0; SMILES C[C@@H](C=O)C(=O)[O-]; InChIKey VOKUMXABRRXHAR-VKHMYHEASA-M

Synonyms: (2S)-2-methyl-3-oxopropanoate; (S)-2-methyl-3-oxopropanoate; (S)-ch3-malonate-semialdehyde; (S)-methylmalonate-semialdehyde; (S)-2-methyl-3-oxopropanoate (1-); (S)-Me-malonate-semialdehyde(1-); (S)-ch3-malonate-semialdehyde (1-)

KEGG C06002; MetaCyc CH3-MALONATE-S-ALD; ChEBI 62413; BiGG 2mop, mmtsa

Formed in:
- Pyruvate + D-3-Amino-isobutanoate <=> L-Alanine + (S)-Methylmalonate semialdehyde (rxn15297, EC 2.6.1.40)
- NAD + (S)-3-Hydroxyisobutyrate <=> NADH + H+ + (S)-Methylmalonate semialdehyde (rxn15510, EC 1.1.1.31, 1.1.1.35)
- H2O + cis,cis-2,4-Dihydroxy-5-methyl-6-oxo-2,4-hexadienoate => Pyruvate + H+ + (S)-Methylmalonate semialdehyde (rxn16100, EC 3.7.1.-)
- NAD + (S)-3-Hydroxyisobutyric acid <=> NADH + H+ + (S)-Methylmalonate semialdehyde (rxn17758, EC 1.1.1.31)
- NAD + 3-Hydroxyisobutyrate <=> NADH + H+ + (S)-Methylmalonate semialdehyde (rxn30548, EC 1.1.1.35)
- 2-Oxoglutarate + L-3-Amino-isobutyrate <=> L-Glutamate + (S)-Methylmalonate semialdehyde (rxn39450, EC 2.6.1.22)
- M_R_Methylmalonate_semialdehyde <=> (S)-Methylmalonate semialdehyde (rxn42938)
Consumed in:
- NAD + CoA + (S)-Methylmalonate semialdehyde <=> NADH + CO2 + Propionyl-CoA (rxn15094, EC 1.2.1.27)
- H2O + NAD + CoA + (S)-Methylmalonate semialdehyde <=> NADH + H+ + Propionyl-CoA + H2CO3 (rxn17201, EC 1.2.1.27)
- H2O + O2 + H+ + (S)-Methylmalonate semialdehyde => 2 H2O2 + Methylmalonate (rxn31442)
- H2O + NAD + (S)-Methylmalonate semialdehyde => NADH + 2 H+ + Methylmalonate (rxn35536)
- NAD + CoA + (S)-Methylmalonate semialdehyde <=> NADH + H+ + L-methylmalonyl-CoA (rxn39396)
- H2O + O2 + (S)-Methylmalonate semialdehyde => H2O2 + H+ + Methylmalonate (rxn39430)
- (S)-Methylmalonate semialdehyde => Methylmalonate (rxn39431)
- L-Alanine + (S)-Methylmalonate semialdehyde <=> Pyruvate + L-3-Amino-isobutyrate (rxn39449)